# cis-Stilbene oxide
KEGG compound C16014

## Properties
Formula: C14H12O
Exact mass: 196.0888
Mol weight: 196.24

## Reactions
cis-Stilbene oxide + H2O <=> (+)-(1R,2R)-1,2-Diphenylethane-1,2-diol (R07627, EC 3.3.2.9)

## Classification
Lipids > PK  Polyketides > PK13 Aromatic polyketides > PK1309 Diphenyl ethers, biphenyls, dibenzyls and stilbenes

## Cross-references
CAS: 1689-71-0
PubChem: 47205325
ChEBI: 50004
LIPIDMAPS: LMPK13090030
J-GLOBAL: J878H
